A lipid-related gene of Arabidopsis thaliana (LIPID MAPS Proteome Database).

GO function: diacylglycerol O-acyltransferase activity (IEA)
GO process: glycerolipid biosynthetic process (IEA)
Domains: O-acyltransferase, WSD1, C-terminal; O-acyltransferase, WSD1, N-terminal

Name of this entry: AT3G49210, O-acyltransferase (WSD1-like) family protein (Arabidopsis thaliana).